Organism: Bacillales
Source: RegPrecise 3
Regulator type: RNA regulatory element
Genomes: Bacillus clausii KSM-K16 (3 genes); Oceanobacillus iheyensis HTE831 (3 genes); Bacillus subtilis subsp. subtilis str. 168 (3 genes); Bacillus cereus ATCC 14579 (3 genes); Geobacillus kaustophilus HTA426 (3 genes); Bacillus halodurans C-125 (3 genes); Bacillus licheniformis DSM 13 (3 genes); Bacillus pumilus SAFR-032 (3 genes); Paenibacillus sp. JDR-2 (3 genes); Bacillus amyloliquefaciens FZB42 (3 genes); Anoxybacillus flavithermus WK1 (3 genes)

Regulated gene orthologs, most conserved first:
- rplU (LSU ribosomal protein L21p): 11 of 11 genomes (ABC2602, OB2046, BSU27960, BC4438, GK2610, BH3011, BLi02923, BPUM_2436, Pjdr2_4413, RBAM_025010, Aflv_0694)
- ysxB (FIG139598: Potential ribosomal protein): 11 of 11 genomes (ABC2601, OB2045, BSU27950, BC4437, GK2609, BH3010, BLi02922, BPUM_2435, Pjdr2_4412, RBAM_025000, Aflv_0695)
- rpmA (LSU ribosomal protein L27p): 11 of 11 genomes (ABC2600, OB2044, BSU27940, BC4436, GK2608, BH3009, BLi02921, BPUM_2434, Pjdr2_4411, RBAM_024990, Aflv_0696)

Regulog: L21_leader - Bacillales
Biological process: Ribosome biogenesis
Regulator family: RF00559
